Relations of Homo sapiens LINC00528 in Comparative Toxicogenomics Database, through Pathway Commons

LINC00528 is affected by Resveratrol [PMID 23557933]; Vincristine [PMID 23649840]; aristolochic acid A [PMID 33212167]; dieldrin [PMID 31068361]; paracetamol [PMID 26690555]; sodium arsenite [PMID 29301061, 32844245].